3-oxo-(10Z,13Z,16Z,19Z,22Z,25Z)-octacosahexaenoyl-CoA (cpd40428) in ModelSEED biochemistry

formula C49H72N7O18P3S, charge -4; SMILES CC/C=C\C/C=C\C/C=C\C/C=C\C/C=C\C/C=C\CCCCCCC(=O)CC(=O)SCCNC(=O)CCNC(=O)[C@H](O)C(C)(C)COP(=O)([O-])OP(=O)([O-])OC[C@H]1O[C@@H](n2cnc3c(N)ncnc32)[C@H](O)[C@@H]1OP(=O)([O-])[O-]; InChIKey ZGSDUFJFPPNTJJ-WWHNOTAJSA-J

Synonyms: (10Z,13Z,16Z,19Z,22Z,25Z)-3-ketooctacosahexaenoyl-CoA(4-); (10Z,13Z,16Z,19Z,22Z,25Z)-3-ketooctacosahexaenoyl-coenzyme A(4-); (10Z,13Z,16Z,19Z,22Z,25Z)-3-oxooctacosahexaenoyl-coenzyme A(4-); 3'-phosphonatoadenosine 5'-{3-[(3R)-3-hydroxy-2,2-dimethyl-4-({3-[(2-{[(10Z,13Z,16Z,19Z,22Z,25Z)-3-oxooctacosa-10,13,16,19,22,25-hexaenoyl]sulfanyl}ethyl)amino]-3-oxopropyl}amino)-4-oxobutyl] diphosphate}; 3-keto-(10Z,13Z,16Z,19Z,22Z,25Z)-octacosahexaenoyl-CoA(4-); 3-oxo-(10Z,13Z,16Z,19Z,22Z,25Z)-octacosahexaenoyl-CoA(4-); 3-oxo-C28:6(omega-3)-CoA(4-); 3-oxo-all-cis-(omega-3)-octacosahexaenoyl-CoA(4-)

ChEBI 74311

Formed in:
- H+ + Malonyl-CoA + (8Z,11Z,14Z,17Z,20Z,23Z)-hexacosahexaenoyl-CoA <=> CoA + CO2 + 3-oxo-(10Z,13Z,16Z,19Z,22Z,25Z)-octacosahexaenoyl-CoA (rxn50582)
Consumed in:
- NADPH + H+ + 3-oxo-(10Z,13Z,16Z,19Z,22Z,25Z)-octacosahexaenoyl-CoA <=> NADP + (3R)-hydroxy-(10Z,13Z,16Z,19Z,22Z,25Z)-octacosahexaenoyl-CoA (rxn51017)